3,8-divinyl-chlorophyllide a biosynthesis I (aerobic, light-dependent) (MetaCyc pathway)

11 reactions in ModelSEED biochemistry, ordered through shared intermediates.

1. 4 H+ + UroporphyrinogenIII => 4 CO2 + CoproporphyrinogenIII
  Uroporphyrinogen-III carboxy-lyase, rxn02288; EC 4.1.1.37
2. O2 + 2 H+ + CoproporphyrinogenIII => 2 H2O + 2 CO2 + ProtoporphyrinogenIX
  Coproporphyrinogen:oxygen oxidoreductase(decarboxylating), rxn02303; EC 1.3.3.3
3. 3 O2 + 2 ProtoporphyrinogenIX <=> 6 H2O + 2 Protoporphyrin
  protoporphyrinogen-IX:oxygen oxidoreductase, rxn02304; EC 1.3.3.4
4. H2O + ATP + Mg + Protoporphyrin <=> ADP + Phosphate + 3 H+ + Mg-protoporphyrin IX
  Magnesium-protoporphyrin IX chelatase, rxn02733; EC 6.6.1.1
5. S-Adenosyl-L-methionine + Mg-protoporphyrin IX <=> S-Adenosyl-homocysteine + Mg-Protoporphyrin IX 13-monomethyl ester
  S-adenosyl-L-methionine:magnesium-protoporphyrin-IX O-methyltransferase, rxn02959; EC 2.1.1.11
6. NADPH + O2 + H+ + Mg-Protoporphyrin IX 13-monomethyl ester => H2O + NADP + 13(1)-Hydroxy-Mg-protoporphyrin IX 13-monomethyl ester
  magnesium-protoporphyrin-IX 13-monomethyl ester,NADPH:oxygen oxidoreductase (hydroxylating), rxn04152; EC 1.14.13.81
7. NADPH + O2 + H+ + 13(1)-Hydroxy-Mg-protoporphyrin IX 13-monomethyl ester => 2 H2O + NADP + 13(1)-Oxo-Mg-protoporphyrin IX 13-monomethyl ester
  magnesium-protoporphyrin-IX 13-monomethyl ester,NADPH:oxygen oxidoreductase (hydroxylating), rxn04153; EC 1.14.13.81
8. NADPH + O2 + H+ + 13(1)-Oxo-Mg-protoporphyrin IX 13-monomethyl ester => 2 H2O + NADP + Divinylprotochlorophyllide
  magnesium-protoporphyrin-IX 13-monomethyl ester,NADPH:oxygen oxidoreductase (hydroxylating), rxn04154; EC 1.14.13.81
9. NADP + Divinyl chlorophyllide a <=> NADPH + H+ + Divinylprotochlorophyllide
  chlorophyllide-a:NADP+ 7,8-oxidoreductase, rxn04162; EC 1.3.1.33
10. NADP + Divinyl chlorophyllide a <=> NADPH + H+ + Divinylprotochlorophyllide + hn
  unnamed reaction, rxn46549
11. 3 O2 + ProtoporphyrinogenIX <=> 3 H2O2 + Protoporphyrin
  protoporphyrinogen oxidase, rxn20627; EC 1.3.3.4

Classes: Chlorophyllide a Biosynthesis; Chlorophyll Biosynthesis; Porphyrin Compound Biosynthesis; Cofactor, Prosthetic Group, Electron Carrier, and Vitamin Biosynthesis